JARID1 Histone Demethylases: Emerging Targets in Cancer
JARID1 Histone Demethylases: Emerging Targets in Cancer. Kayla M. Harmeyer, et al. Trends Cancer. ;3(10):713-725. PMC5679451, F2

Cell cycle progression: JARID1A and JARID1B promote G1-S progression through repression of CDK inhibitors and Cyclin D upregulation. PI3K pathway activation: JARID1B’s repression of the PTEN and SHIP1 phosphatases can enhance activation of the PI3K/Akt pathway. Akt activation increases JARID1B expression indicating a putative feed forward loop of increasing PI3K activity. By contrast, phosphorylation of JARID1A as a direct Akt substrate excludes it from its actions in the nucleus as a result of PI3K signaling. EMT, invasion, and metastasis: JARID1A, JARID1B, and JARID1C are all linked to promotion of these effects by multiple mechanisms. Hypoxia: JARID1B is a direct HIF1α target gene that is upregulated by hypoxia, and similar HIF1α-independent effects are reported for JARID1A and JARID1C. At the same time, O2 substrate deprivation reduces the catalytic actions of all isoforms but also may produce a qualitative shift toward demethylase-independent effects. Excessive genomic instability: JARID1B and JARID1C can participate directly in the DNA damage response and may prevent exhaustion of a stem cell-like tumor cell fraction by limiting excess cancer genome instability and conferring resistance to DNA-damaging drugs. Tumor promoting effects that are potentially targetable by JARID1 inhibition are indicated by bold lines.

Candidate Homo sapiens genes, from OCR of the figure and alias matching: KDM5B, KDM5C, PIK3CA, PIK3CB, PIK3CD, PIK3CG, PIK3R3, PIK3R4, PIK3R5, PIK3R6, PIK3R1, PIK3R2, ITK, SLC22A3
